MNXR199840: reaction in the MetaNetX namespace

Reaction: D-glycero-alpha-D-galacto-heptose 1-phosphate + phosphate = D-glycero-alpha-D-galacto-heptose 1,7-bisphosphate + H2O
Mass and charge balanced.
Compounds:
- D-glycero-alpha-D-galacto-heptose 1-phosphate (MNXM1559742; metacycM:CPD-25596), C7H13O10P, charge -2, SMILES O=P([O-])([O-])O[C@H]1O[C@H]([C@H](O)CO)[C@H](O)[C@H](O)[C@H]1O
- phosphate (MNXM9; chebi:43474), HO4P, charge -2, SMILES [H]OP(=O)([O-])[O-]
- D-glycero-alpha-D-galacto-heptose 1,7-bisphosphate (MNXM1559743; metacycM:CPD-25597), C7H12O13P2, charge -4, SMILES O=P([O-])([O-])OC[C@@H](O)[C@H]1O[C@H](OP(=O)([O-])[O-])[C@H](O)[C@@H](O)[C@H]1O
- H2O (WATER; mnx:WATER), H2O, charge 0, SMILES [H]O[H]
EC numbers: 3.1.3

The same reaction in each source database:
- MetaCyc RXN-23152: D-glycero-alpha-D-galacto-heptose 1,7-bisphosphate + H2O => D-glycero-alpha-D-galacto-heptose 1-phosphate + phosphate
